ENOX2 (Homo sapiens): relations recorded in PhosphoSitePlus

ENOX2 has its phosphorylation controlled by PRKCD [PMID 22659163].